Organism: Homo sapiens
Category: Signaling

Proteins
5'-nucleotidase (NT5E, P21589)

Compounds and other labels in the diagram
Ligando

Pathway: ciclic AMP (PW123610)